MNXR149468: ent-kaurenol 19-dehydrogenase

Reaction: ent-kaur-16-en-19-al (MNXM1364076) + an oxidized flavin (MNXM729100) + 2 H2O (WATER) = ent-kaur-16-en-19-ol (MNXM1364078) + a reduced flavin (MNXM728238) + O2 (MNXM735438)
Not balanced or not checked.
Compounds:
- ent-kaur-16-en-19-al (MNXM1364076; chebi:15418), C20H30O, charge 0, SMILES C=C1C[C@@]23CC[C@H]4[C@@](C)(CCC[C@@]4(C)C=O)[C@@H]2CC[C@@H]1C3
- an oxidized flavin (MNXM729100; chebi:60531), C12H8N4O2*, charge -1, SMILES [*]N1C2=CC(C)=C(C)C=C2N=C2C(=O)[N-]C(=O)N=C21
- H2O (WATER; mnx:WATER), H2O, charge 0, SMILES [H]O[H]
- ent-kaur-16-en-19-ol (MNXM1364078; chebi:15416), C20H32O, charge 0, SMILES C=C1C[C@@]23CC[C@@H]4[C@](C)(CO)CCC[C@@]4(C)[C@@H]2CC[C@@H]1C3
- a reduced flavin (MNXM728238; chebi:62787), C12H11N4O2*, charge 0, SMILES [*]N1C2=CC(C)=C(C)C=C2NC2=C1NC(=O)NC2=O
- O2 (MNXM735438; chebi:15379), O2, charge 0, SMILES O=O

The same reaction in each source database:
- MetaCyc RXN-5242 (ent-kaurenol 19-dehydrogenase; ent-kaur-16-ene,NADPH:oxygen oxidoreductase (hydroxylating)): ent-kaurenol + a reduced [NADPH-hemoprotein reductase] + dioxygen => ent-kaurenal + an oxidized [NADPH-hemoprotein reductase] + 2 H2O
